caspase-8
EC 3.4.22.61
Class: Hydrolases > Acting on peptide bonds (peptidases) > Cysteine endopeptidases
Also called: FLICE; FADD-like ICE; MACH; MORT1-associated CED-3 homolog; Mch5; mammalian Ced-3 homolog 5; CASP-8; ICE-like apoptotic protease 5; FADD-homologous ICE/CED-3-like protease; apoptotic cysteine protease; apoptotic protease Mch-5; CAP4

Reaction:
- Strict requirement for Asp at position P1 and has a preferred cleavage sequence of (Leu/Asp/Val)-Glu-Thr-Asp!(Gly/Ser/Ala)

Comment:
- Caspase-8 is an initiator caspase, as are caspase-2 (EC 3.4.22.55), caspase-9 (EC 3.4.22.62) and caspase-10 (EC 3.4.22.63) [1]. Caspase-8 is the apical activator of the extrinsic (death receptor) apoptosis pathway, triggered by death receptor ligation [2]. It contains two tandem death effector domains (DEDs) in its N-terminal prodomain, and these play a role in procaspase activation [1]. This enzyme is linked to cell surface death receptors such as Fas [1,5]. When Fas is aggregated by the Fas ligand, procaspase-8 is recruited to the death receptor where it is activated [1]. The enzyme has a preference for Glu at P3 and prefers small residues, such as Gly, Ser and Ala, at the P1' position. It has very broad P4 specificity, tolerating substrates with Asp, Val or Leu in this position [2,3,4]. Endogenous substrates for caspase-8 include procaspase-3, the pro-apoptotic Bcl-2 family member Bid, RIP, PAK2 and the caspase-8 activity modulator FLIPL [4,5]. Belongs in peptidase family C14.

Orthologs:
- caspase 8 (CASP8, K04398): human CASP8

History:
- EC 3.4.22.61 created 2007

References:
- Chang HY and Yang X. Proteases for cell suicide: functions and regulation of caspases. Microbiol Mol Biol Rev 64:821-46 (2000) PMID:11104820
- Boldin MP et al. Involvement of MACH, a novel MORT1/FADD-interacting protease, in Fas/APO-1- and TNF receptor-induced cell death. Cell 85:803-15 (1996) PMID:8681376
- Muzio M et al. FLICE, a novel FADD-homologous ICE/CED-3-like protease, is recruited to the CD95 (Fas/APO-1) death--inducing signaling complex. Cell 85:817-27 (1996) PMID:8681377
- Salvesen GS and Boatright KM. Caspase-8. In: Barrett AJ, Rawlings ND, Woessner JF (eds). Handbook of Proteolytic Enzymes. 2nd ed. London: Elsevier; 2004. p. 1293-1296.
- Fischer U et al. Unique and overlapping substrate specificities of caspase-8 and caspase-10. Oncogene 25:152-9 (2006) PMID:16186808
- Blanchard H et al. Caspase-8 specificity probed at subsite S(4): crystal structure of the caspase-8-Z-DEVD-cho complex. J Mol Biol 302:9-16 (2000) PMID:10964557
- Boatright KM et al. Activation of caspases-8 and -10 by FLIP(L). Biochem J 382:651-7 (2004) PMID:15209560
